RHEA:41664: sanguinarine reductase

Enzyme classification: EC 1.3.1.107, sanguinarine reductase
Equation: dihydrochelirubine + NAD(+) = chelirubine + NADH
Participants:
- dihydrochelirubine: CHEBI:17789; formula C21H17NO5, charge 0; SMILES COc1cc2c(c3c1-c1ccc4cc5c(cc4c1N(C)C3)OCO5)OCO2
- NAD(+) [NAD(1−)]: CHEBI:57540; formula C21H26N7O14P2, charge -1; SMILES NC(=O)c1ccc[n+]([C@@H]2O[C@H](COP(=O)([O-])OP(=O)([O-])OC[C@H]3O[C@@H](n4cnc5c(N)ncnc54)[C@H](O)[C@@H]3O)[C@@H](O)[C@H]2O)c1
- chelirubine: CHEBI:17031; formula C21H16NO5, charge 1; SMILES COc1cc2c(c3c[n+](C)c4c5cc6c(cc5ccc4c13)OCO6)OCO2
- NADH [NADH(2−)]: CHEBI:57945; formula C21H27N7O14P2, charge -2; SMILES NC(=O)C1=CN([C@@H]2O[C@H](COP(=O)([O-])OP(=O)([O-])OC[C@H]3O[C@@H](n4cnc5c(N)ncnc54)[C@H](O)[C@@H]3O)[C@@H](O)[C@H]2O)C=CC1
Reaction SMILES (left to right): CO/C1=C/C2=C(OCO2)C2=C1C1=C(C3=C/C4=C(\C=C/3C=C1)OCO4)N(C)C2.NC(=O)C1=CC=C[N+]([C@@H]2O[C@H](COP(=O)([O-])OP(=O)([O-])OC[C@H]3O[C@@H](N4C=NC5=C4N=CN=C5N)[C@H](O)[C@@H]3O)[C@@H](O)[C@H]2O)=C1>>COC1=CC2=C(OCO2)C2=C[N+](C)=C3C(=C12)C=C/C1=C/C2=C(\C=C/31)OCO2.NC(=O)C1=CN([C@@H]2O[C@H](COP(=O)([O-])OP(=O)([O-])OC[C@H]3O[C@@H](N4C=NC5=C4N=CN=C5N)[C@H](O)[C@@H]3O)[C@@H](O)[C@H]2O)C=CC1
Status: approved, chemically balanced.
Cross-references: MetaCyc RXN-15514; KEGG R10800

Enzymes curated in Swiss-Prot (1 proteins, 1 organisms):
- Eschscholzia californica (California poppy): SARED1, Sanguinarine reductase (D5JWB3; experimental; PMID:17080644, PMID:20378534)

Literature: PMID:17080644, PMID:20378534
